Organism: Homo sapiens

Regulation collected from pathway and interaction resources:
1. CSNK2A1 (Casein kinase II subunit alpha) acts on [this gene product] [PhosphoNetworks, PhosphoSite, iPTMnet, phosphoELM; PMID 10947959]
2. HIF1A (Hypoxia-inducible factor 1-alpha) induces transcription of [this gene product] [DoRothEA-A, ExTRI, HTRIdb, IntAct, NTNU.Curated, PAZAR, SIGNOR, DoRothEA confidence A; PMID 18394600, 19828020, 23746844]
3. ESR1 (Estrogen receptor) induces transcription of [this gene product] [ExTRI, HTRIdb, NTNU.Curated, PAZAR, DoRothEA confidence D; PMID 17486082, 18414489]
4. AHR (Aryl hydrocarbon receptor) induces transcription of [this gene product] [ExTRI, NTNU.Curated; PMID 23269473]
5. AR (Androgen receptor) regulates transcription of [this gene product] [HTRIdb; PMID 20610535]
6. BRD4 (Bromodomain-containing protein 4) induces transcription of [this gene product] [IntAct; PMID 23746844]
7. E2F4 (Transcription factor E2F4) regulates transcription of [this gene product] [HTRIdb; PMID 17531812]
8. MED1 (Mediator of RNA polymerase II transcription subunit 1) induces transcription of [this gene product] [IntAct; PMID 23746844]
9. RELA (Transcription factor p65) induces transcription of [this gene product] [HTRI, HTRIdb, DoRothEA confidence D; PMID 18226221]
10. hsa-miR-381 targets the mRNA of [this gene product] [miRTarBase; PMID 32547079]
11. Phosphorylation at Ser288 by CSNK2A1 [KEA, PhosphoNetworks, PhosphoSite, phosphoELM; PMID 10947959]
12. Binding partners, no direction known: ADAM11 [HPRD, SPIKE; PMID 16169070]; AIFM1 [HPRD, SPIKE; PMID 16169070, 16713569]; ARRB2 [HPRD, SPIKE; PMID 16169070]; CARHSP1 [HPRD, SPIKE; PMID 16169070]; EIF2B3 [HPRD, SPIKE; PMID 16169070]; PEBP1 [HPRD, SPIKE; PMID 16169070]; POLR2C [HPRD, SPIKE; PMID 16169070]; POLR3F [HPRD, SPIKE; PMID 16169070]; PPP1R8 [HPRD, SPIKE; PMID 16169070]; PTN [HPRD, SPIKE; PMID 16169070, 16713569]

Intercellular roles and location: ecm, extracellular, intracellular, ligand, secreted

Target: STC2
Identifier: O76061
Protein name: Stanniocalcin-2